GPR173 (G protein-coupled receptor 173)
Signalling relations curated in SPIKE. Organism: Homo sapiens.

Member of: Rhodopsin-alpha (family)